Organism: Halorhodospira halophila (strain DSM 244 / SL1) (Ectothiorhodospira halophila (strain DSM 244 / SL1))

Sub-pathway: L-seryl-tRNA(Sec) from L-serine and tRNA(Sec)
Step 1 of 1: Serine--tRNA ligase, gene serS (Hhal_1392), UniProt A1WWU7, EC 6.1.1.11
  tRNA(Ser) + L-serine + ATP = L-seryl-tRNA(Ser) + AMP + diphosphate + H(+) [RHEA:12292]
  tRNA(Sec) + L-serine + ATP = L-seryl-tRNA(Sec) + AMP + diphosphate + H(+) [RHEA:42580]
  Location: Cytoplasm
  Function: Catalyzes the attachment of serine to tRNA(Ser). Is also able to aminoacylate tRNA(Sec) with serine, to form the misacylated tRNA L-seryl-tRNA(Sec), which will be further converted into selenocysteinyl-tRNA(Sec).
  Evidence for the pathway: by sequence model

Pathway: selenocysteinyl-tRNA(Sec) biosynthesis (aminoacyl-trna biosynthesis) in Halorhodospira halophila (strain DSM 244 / SL1) (Ectothiorhodospira halophila (strain DSM 244 / SL1)).
